DNA-directed RNA polymerase III complex, POLR3G variant
Organism: Homo sapiens
Complex Portal accession: CPX-2393
Also called: Pol III alpha complex; RNAPIII complex
Assembly: Heteroheptadecamer

Catalyzes the transcription of RNA from an DNA template by acting as a nucleotidyl transferase that polymerizes ribonucleotides at the 3' end of an RNA transcript. Responsible for the transcription of genes encoding short non-coding RNAs, such as tRNA, 5S rRNA and U6 snRNA transcripts. Pol III machinery recognizes conserved promoter elements located within the transcribed region, generally the box A and box B sequences, which contribute to the D- and T-loops in the tRNA structure. POLR3F, POLR3G and POLR3C play a role in transcription initiation whereas the POLR3D-POLR3E heterodimer is crucial for the correct recognition of the termination signals of class III genes. POLR3K is required for RNA cleavage. Pol III initiation does not require ATP hydrolysis to open a transcription bubble to isolate and secure the template strand in the catalytic site and Pol III is capable of reinitiating transcription more rapidly on the same gene after the first transcription cycle without being released (facilitated reinitiation), resulting in a higher initiation efficiency; this appears to require an POLR3K-dependent conformational change of Pol III.

Properties: The polymerase consists of a core element with a central large cleft forming the active center. The clamp element is connected to the core through a set of flexible switches and moves to open and close the cleft. The cleft is surrounded by an upper jaw and a lower jaw. The jaws are thought to grab the incoming DNA template. The fork loop 1 interacts with the RNA-DNA hybrid, possibly stabilizing it.

Gene Ontology: RNA polymerase III complex (GO:0005666); nucleus (GO:0005634); DNA-directed 5'-3' RNA polymerase activity (GO:0003899); RNA polymerase III cis-regulatory region sequence-specific DNA binding (GO:0000992); single-stranded RNA binding (GO:0003727); transcription by RNA polymerase III (GO:0006383); transcription initiation at RNA polymerase III promoter (GO:0006384); termination of RNA polymerase III transcription (GO:0006386)

Components:
- magnesium(2+) (CHEBI:18420), 1 copy
- zinc(2+) (CHEBI:29105), 2 copies
- POLR3A (DNA-directed RNA polymerase III subunit RPC1, UniProt O14802), 1 copy
- POLR1C (DNA-directed RNA polymerases I and III subunit RPAC1, UniProt O15160), 1 copy
- POLR3G (DNA-directed RNA polymerase III subunit RPC7, UniProt O15318), 1 copy
- CRCP (DNA-directed RNA polymerase III subunit RPC9, UniProt O75575), 1 copy
- POLR3D (DNA-directed RNA polymerase III subunit RPC4, UniProt P05423), 1 copy
- POLR1D (DNA-directed RNA polymerases I and III subunit RPAC2, UniProt P0DPB6), 1 copy
- POLR2E (DNA-directed RNA polymerases I, II, and III subunit RPABC1, UniProt P19388), 1 copy
- POLR2H (DNA-directed RNA polymerases I, II, and III subunit RPABC3, UniProt P52434), 1 copy
- POLR2K (DNA-directed RNA polymerases I, II, and III subunit RPABC4, UniProt P53803), 1 copy
- POLR2F (DNA-directed RNA polymerases I, II, and III subunit RPABC2, UniProt P61218), 1 copy
- POLR2L (DNA-directed RNA polymerases I, II, and III subunit RPABC5, UniProt P62875), 1 copy
- POLR3C (DNA-directed RNA polymerase III subunit RPC3, UniProt Q9BUI4), 1 copy
- POLR3F (DNA-directed RNA polymerase III subunit RPC6, UniProt Q9H1D9), 1 copy
- POLR3E (DNA-directed RNA polymerase III subunit RPC5, UniProt Q9NVU0), 1 copy
- POLR3B (DNA-directed RNA polymerase III subunit RPC2, UniProt Q9NW08), 1 copy
- POLR3K (DNA-directed RNA polymerase III subunit RPC10, UniProt Q9Y2Y1), 1 copy
- POLR3H (DNA-directed RNA polymerase III subunit RPC8, UniProt Q9Y535), 1 copy

EC: 2.7.7.6
Rhea reactions: RHEA:21248
Reactome: R-HSA-83716
PDB structures: 7AE3, 7AEA, 7A6H, 7AE1
EMDB maps: EMD-11738, EMD-11742, EMD-11736, EMD-11673
Evidence: physical interaction evidence used in manual assertion (ECO:0000353); intact:EBI-27043431
References: PMID 35133940, PMID 33558764